Schematic representation of macrophage-derived exosomal miR-501-3p in PDAC and the involvement of TGFBR3-mediated TGFB signaling pathway
Macrophage-derived exosomal microRNA-501-3p promotes progression of pancreatic ductal adenocarcinoma through the TGFBR3-mediated TGF-β signaling pathway. Zi Yin, et al. J Exp Clin Cancer Res. 2019;38:310. PMC6631643, Fig. 9

Schematic representation of macrophage-derived exosomal miR-501-3p in PDAC and the involvement of TGFBR3-mediated TGF-β signaling pathway. M2 macrophages deliver miR-501-3p through exosomes in PDAC cells, thereby down-regulating TGFBR3 expression, and ultimately accelerate the development of PDAC via the TGF-β signaling pathway, corresponding to enhanced PDAC cell invasion and migration

Candidate Homo sapiens genes, from OCR of the figure and alias matching: TGFBR3, MSI2, CDH1
